Candidate Homo sapiens genes, from OCR of the figure and alias matching: NRAS, MTOR, STAT3, SOCS1

Caption: The potential mechanism of action of miR-145 and miR-210 in cancer cells. PI3k/AKT signaling is often constitutively activated in cancer. Inactivation of FOXO1 and subsequent inhibition of miR-145 expression by the PI3K/AKT pathway favors cell survival, proliferation, and expansion of the CSC population and increases self-renewal and tumorigenic capacity. Activation of STAT3 induces cancer cell survival by inducing the expression of c-Myc. miR-210 inhibits SOCS1 and activates the STAT3 pathway favoring cell survival.
Paper: Polyphenol-Enriched Blueberry Preparation Controls Breast Cancer Stem Cells by Targeting FOXO1 and miR-145. Jean-François Mallet, et al. Molecules. 2021 Jul;26(14):4330. PMC8304479, F6
Pathway figure: Polyphenol-Enriched Blueberry Preparation Controls Breast Cancer Stem Cells by Targeting FOXO1 and miR-145
